# Many tumors of several types
Organism: Homo sapiens
Source: UniProt tissue, tissue

Members (10):
- MAGEA1, MAGEA10, MAGEA12, MAGEA2B, MAGEA3, MAGEA4, MAGEA5P, MAGEA6, MAGEA8, MAGEA9B